Cysltr1, cysteinyl leukotriene receptor 1 (Rattus norvegicus)
============================================================

Lipid-related gene in the LIPID MAPS Proteome Database (LMP012855). Gene ID 114099. UniProt Q924T8.

Synonyms: Cyslt1;
Alternate names: cysteinyl leukotriene receptor 1;
Map Location: Xq31
Summary: plays a role in the development of eosinophilic airway inflammation [RGD, Feb 2006]
Function: Receptor for cysteinyl leukotrienes mediating constriction of the microvascular smooth muscle during an inflammatory response. This response is mediated via a G-protein that activates a phosphatidylinositol-calcium second messenger system (By similarity)
Similarity: Belongs to the G-protein coupled receptor 1 family
Subcellular Location: Cell membrane; Multi-pass membrane protein.
KEGG pathways: Calcium signaling pathway; Neuroactive ligand-receptor interaction
Reactome pathways: Class A/1 (Rhodopsin-like receptors); Eicosanoid ligand-binding receptors; G alpha (q) signalling events; Gastrin-CREB signalling pathway via PKC and MAPK; GPCR downstream signaling; GPCR ligand binding; Leukotriene receptors; Signaling by GPCR; Signal Transduction
GO function: leukotriene receptor activity (IDA)
GO process: calcium ion transport (IEA); chemotaxis (IEA); inflammatory response (IDA); positive regulation of angiogenesis (IMP); positive regulation of vasoconstriction (IMP)
GO component: integral component of plasma membrane (IEA)
Domains: Cysteinyl leukotriene receptor; Cysteinyl leukotriene receptor 1; G protein-coupled receptor, rhodopsin-like; GPCR, rhodopsin-like, 7TM